cdc6 (ZFIN:ZDB-GENE-050506-131)
GO-CAM causal activity model. Organism: Danio rerio.

Annotated activities:
- cdc6 acts causally upstream of or within mitotic cell cycle phase transition [mutant phenotype: PMID 28985365]